Pathway figure: Mitochondrial autophagy in ischemic stroke
Paper: Modulation of mitochondrial dysfunction: Mechanisms and strategies for the use of natural products to treat stroke. Na Qin, et al. Neural Regen Res. 2026 Jun;21(6). PMC13211836, F4
Candidate Homo sapiens genes, from OCR of the figure and alias matching: BNIP3, FUNDC1, PINK1, OPTN

Caption: Role of mitochondrial autophagy in ischemic stroke.Under ischemic conditions, various autophagic stimuli, including AMPK, mTOR, and ULK1, play crucial roles in regulating mitochondrial autophagy. Damaged mitochondria are identified as autophagic substrates through the Pink1-Parkin pathway. When Pink1 accumulates on damaged mitochondria, it activates Parkin, which promotes the ubiquitination of these mitochondria. This process recruits autophagy adapter proteins such as p62, OPTN, and NDP52, ultimately leading to the formation of autophagosomes that are degraded by lysosomes. In addition to the Pink1-Parkin pathway, other mechanisms can initiate mitochondrial autophagy. These include NIX/BNIP3L and FUNDC1-mediated autophagy. NIX/BNIP3L can directly bind to LC3, facilitating the selective autophagy of mitochondria. Conversely, FUNDC1 enhances its binding affinity to LC3 through phosphorylation, further promoting mitochondrial autophagy. Moderate levels of autophagy protect neurons from ischemia–reperfusion injury and promote neuronal survival through the mechanisms mentioned above. However, excessive autophagy can lead to the widespread degradation of essential structural and functional proteins within cells, resulting in energy depletion and cellular damage. AMPK: AMP-activated protein kinase; ER: endoplasmic reticulum; FUNDC1: FUN14 domain containing 1; IS: ischemic stroke; LC3: microtubule-associated proteins 1A/1B light chain 3; mTOR: mechanistic target of rapamycin; NDP52: nuclear dot protein 52 kDa; NIX/BNIP3L: BCL2 interacting protein 3 like; OPTN: optineurin; Pink1: PTEN induced putative kinase 1; ULK1: Unc-51 like autophagy activating kinase 1
